Pathway: L-tryptophan biosynthesis
Organism: Geobacter metallireducens (strain ATCC 53774 / DSM 7210 / GS-15)

Class: Amino-acid biosynthesis

Sub-pathway: L-tryptophan from chorismate
Step 2 of 5: Anthranilate phosphoribosyltransferase, gene trpD (Gmet_2495), UniProt Q39SQ6, EC 2.4.2.18
  N-(5-phospho-beta-D-ribosyl)anthranilate + diphosphate = 5-phospho-alpha-D-ribose 1-diphosphate + anthranilate [RHEA:11768]
  Cofactors: Mg(2+)
  Function: Catalyzes the transfer of the phosphoribosyl group of 5-phosphorylribose-1-pyrophosphate (PRPP) to anthranilate to yield N-(5'-phosphoribosyl)-anthranilate (PRA).
  Evidence for the pathway: by sequence model
Step 3 of 5: N-(5'-phosphoribosyl)anthranilate isomerase, gene trpF (Gmet_2492), UniProt Q39SQ9, EC 5.3.1.24
  N-(5-phospho-beta-D-ribosyl)anthranilate = 1-(2-carboxyphenylamino)-1-deoxy-D-ribulose 5-phosphate [RHEA:21540]
  Evidence for the pathway: by sequence model
Step 5 of 5: Tryptophan synthase alpha chain, gene trpA (Gmet_2477), UniProt Q39SS2, EC 4.2.1.20
  (1S,2R)-1-C-(indol-3-yl)glycerol 3-phosphate + L-serine = D-glyceraldehyde 3-phosphate + L-tryptophan + H2O [RHEA:10532]
  Evidence for the pathway: by sequence model
